Enzyme: 2-aminobenzenesulfonate 2,3-dioxygenase
EC 1.14.12.14
Class: Oxidoreductases > Acting on paired donors, with incorporation or reduction of molecular oxygen > With NADH or NADPH as one donor, and incorporation of two atoms of oxygen into the other donor
Systematic name: 2-aminobenzenesulfonate,NADH:oxygen oxidoreductase (2,3-hydroxylating, ammonia-forming)
Also called: 2-aminosulfobenzene 2,3-dioxygenase

Reaction
* 2-aminobenzenesulfonate + NADH + H+ + O2 = 2,3-dihydroxybenzenesulfonate + NH3 + NAD+

Reactions in KEGG
* Toluene-4-sulfonate + Oxygen + NADH + H+ <=> 4-Methylcatechol + Sulfite + NAD+ (R05294)
* 2-Aminobenzenesulfonate + Oxygen + NADH + H+ <=> 3-Sulfocatechol + Ammonia + NAD+ (R05156)

Substrates
* 2-aminobenzenesulfonate; NADH; H+; O2

Products
* 2,3-dihydroxybenzenesulfonate; NH3; NAD+

Pathways
* Benzoate degradation (map00362)
* Toluene degradation (map00623)
* Metabolic pathways (map01100)
* Microbial metabolism in diverse environments (map01120)

Orthologs
* 2-aminobenzenesulfonate 2,3-dioxygenase subunit beta (absAb, K15767)
* 2-aminobenzenesulfonate 2,3-dioxygenase subunit alpha (absAa, K15766)

History
* EC 1.14.12.14 created 1999

References
* Junker F et al. Oxygenation and spontaneous deamination of 2-aminobenzenesulphonic acid in Alcaligenes sp. strain O-1 with subsequent meta ring cleavage and spontaneous desulphonation to 2-hydroxymuconic acid. Biochem J 300 ( Pt 2):429-36 (1994) PMID:8002948
* Junker F et al. 3-Sulphocatechol 2,3-dioxygenase and other dioxygenases (EC 1.13.11.2 and EC 1.14.12.-) in the degradative pathways of 2-aminobenzenesulphonic, benzenesulphonic and 4-toluenesulphonic acids in Alcaligenes sp. strain O-1. Microbiology 140 ( Pt 7):1713-22 (1994) PMID:8075807
